One subsystem of iECH74115_1262, a genome-scale metabolic model of Escherichia coli O157:H7 str. EC4115: 10 reactions and 9 genes.

- ATP + Alpha-D-Ribose 5-phosphate <=> AMP + H+ + 5-Phospho-alpha-D-ribose 1-diphosphate in the cytosol. Phosphoribosylpyrophosphate synthetase (EC 2.7.6.1), encoded by prs.
- ATP + 5-Phospho-alpha-D-ribose 1-diphosphate => Diphosphate + 1-(5-Phosphoribosyl)-ATP in the cytosol. ATP phosphoribosyltransferase (EC 2.4.2.17), encoded by hisG.
- H2O + 1-(5-Phosphoribosyl)-ATP => H+ + Diphosphate + 1-(5-Phosphoribosyl)-AMP in the cytosol. Phosphoribosyl-ATP pyrophosphatase (EC 3.6.1.31), encoded by hisIE.
- H2O + 1-(5-Phosphoribosyl)-AMP => 1-(5-Phosphoribosyl)-5-[(5-phosphoribosylamino)methylideneamino]imidazole-4-carboxamide in the cytosol. Phosphoribosyl-AMP cyclohydrolase (EC 3.5.4.19), encoded by hisIE.
- 1-(5-Phosphoribosyl)-5-[(5-phosphoribosylamino)methylideneamino]imidazole-4-carboxamide <=> 5-[(5-phospho-1-deoxyribulos-1-ylamino)methylideneamino]-1-(5-phosphoribosyl)imidazole-4-carboxamide in the cytosol. 1-(5-phosphoribosyl)-5-[(5-phosphoribosylamino)methylideneamino)imidazole-4-carboxamide isomerase (EC 5.3.1.16), encoded by hisA.
- L-Glutamine + 5-[(5-phospho-1-deoxyribulos-1-ylamino)methylideneamino]-1-(5-phosphoribosyl)imidazole-4-carboxamide => 5-Amino-1-(5-Phospho-D-ribosyl)imidazole-4-carboxamide + D-erythro-1-(Imidazol-4-yl)glycerol 3-phosphate + L-Glutamate + H+ in the cytosol. Imidazole-glycerol-3-phosphate synthase (EC 4.1.3.-, 2.4.2.-), encoded by hisH and hisF.
- D-erythro-1-(Imidazol-4-yl)glycerol 3-phosphate => H2O + 3-(Imidazol-4-yl)-2-oxopropyl phosphate in the cytosol. Imidazoleglycerol-phosphate dehydratase (EC 4.2.1.19), encoded by hisB.
- L-Glutamate + 3-(Imidazol-4-yl)-2-oxopropyl phosphate => 2-Oxoglutarate + L-Histidinol phosphate in the cytosol. Histidinol-phosphate transaminase (EC 2.6.1.9), encoded by hisC.
- H2O + L-Histidinol phosphate => L-Histidinol + Phosphate in the cytosol. Histidinol-phosphatase (EC 3.1.3.15), encoded by hisB.
- H2O + L-Histidinol + 2 NAD+ => 3 H+ + L-Histidine + 2 NADH in the cytosol. Histidinol dehydrogenase (EC 1.1.1.23), encoded by hisD.

Genes: hisG, hisC, hisH, hisF, hisB, hisD, hisIE, hisA, prs

Subsystem: Histidine Metabolism